SynGO synapse annotation of Grid2
Organism: Mus musculus
Type: Gene Ontology causal activity model
Rationale: Fig.4: "Cbln1 directly promotes the clustering of GluD2 and other postsynaptic molecules" Cbln1 interacts with the postsynaptic protein GluD2. GluD2 clustered in Purkinje cells around beads coated with HA-Cbln1. With GluD2, shank-2, homer-3, and GluA2 clustered in Purkinje cells around the beads coated with HA-Cbln1. The clustering of PSD components is absent in neurons of GluD2 KO mice.. Experimental description: 20/11/2017 Pim - Overexpressed protein is of rat species: "Rat cDNAs encoding GluD1, GluD2 and GluK2 were gifts from Dr. J. Boulter " - Cell culures were of mouse species: "Mixed cerebellar cultures were prepared from embryonic day 17 to day-of-birth ICR, GluD2-null (ho5J) or cbln1-null mice "
Gene products: Grid2

Annotated activities:
1. activity of Grid2 [cell-based assay, confocal microscopy, electron microscopy, knockout: PMID 20395510]
   part of: regulation of postsynaptic density assembly (occurs in glutamatergic synapse (part of cerebellum)) [PMID 20395510]